Drug: Ethybenztropine (USAN)
KEGG drug D04087
Also called: Etybenzatropine (INN); Panolid (TN)

[Properties]
  Formula: C22H27NO
  Exact mass: 321.2093
  Mol weight: 321.45

[Efficacy]
  Antiparkinsonian, Muscarinic acetylcholine receptor antagonist

[Pathways of the targets]
  Neuroactive ligand-receptor interaction (hsa04080)
  Cholinergic synapse (hsa04725)

[Class]
  Neuropsychiatric agent
  DG01491  Muscarinic cholinergic receptor antagonist
  DG01745  Anticholinergic antiparkinson agent

[Classification]
  Anatomical Therapeutic Chemical (ATC) classification > N NERVOUS SYSTEM > N04 ANTI-PARKINSON DRUGS > N04A ANTICHOLINERGIC AGENTS > N04AC Ethers of tropine or tropine derivatives > N04AC30 Etybenzatropine
  Drug groups > Neuropsychiatric agent > DG01491  Muscarinic cholinergic receptor antagonist > DG01745  Anticholinergic antiparkinson agent
  Target-based classification of drugs > G Protein-coupled receptors > Rhodopsin family > Acetylcholine (muscarinic) > CHRM

[Comment]
  Atropine derivative
  ATC code: N04AC30

[Cross-references]
  CAS: 524-83-4
  PubChem: 47206041
  LigandBox: D04087
  J-GLOBAL: J59.381H
